Pathway figure: Function of SIK1 in tumorigenesis
Paper: The potent roles of salt-inducible kinases (SIKs) in metabolic homeostasis and tumorigenesis. Zicheng Sun, et al. Signal Transduct Target Ther. 2020;5:150. PMC7423983, F3
Automatic matches of the figure's words to Homo sapiens gene names (unchecked): SIK1, CA1, CTNNB1, ID1, HDAC3, IL6, TWIST1, CDH1, ZEB1, ZEB2, LEF1, TCF4

Caption: The function of SIK1 in tumorigenesis. SIK1 is a tumor suppressor gene, which plays an important regulatory role in GNAS, KRAS mutation and LKB1 deletion mediated tumors. SIK1 inhibits CREB mediated transcription and affects cancer cell proliferation, metabolic reprogramming and inflammatory microenvironment. SIK1 can also promote cancer cell anoikis through LKB1-SIK1-p53 signaling pathway. In addition, SIK1 can inhibit Twist1 expression through Wnt/β-catenin signal pathway, and repress Snail2, ZEB1 and ZEB2 expression through modulating CRTC, and compromise the EMT process. It is worth noting that in the absence of LKB1, Ca2+ influx from ER to the cytoplasm via the G-protein/PLC/IP3 axis, could cause CaMK-mediated SIK1 phosphorylation and activation
